A pathway curated in 1 organisms.

Members:
- Mersacidin decarboxylase (EC 4.1.1.-), 1 protein

Pathway: mersacidin biosynthesis (antibiotic biosynthesis).
